Regulon: PerR regulon
Species: Streptococcus mutans UA159
Database: RegPrecise 3
Biological process: Iron homeostasis; Manganese homeostasis; Oxidative stress response
Effector: Iron ion, (Fe2+); Manganese ion, (Mn2+); Hydrogen peroxide
Regulator family: FUR
Regulator locus tag: SMU.593
Regulog: PerR - Streptococcaceae
Regulator type: Transcription factor
Regulation mode: repressor
Size: 8 genes in 5 operons
Method: comparative genomics reconstruction; positions are relative to the first gene's start codon

Regulated operons:
- perR. Site: TTTGAATGATTTTTA at -157 (score 4.7). Genes: perR (SMU.593): Peroxide stress response transcriptional regulator PerR, Fur family.
- mgrA. Site: TTAGAATCGTTCTAA at -57 (score 5.5). Genes: mgrA (SMU.540): Non-specific DNA-binding protein / Iron-binding ferritin-like antioxidant protein / Ferroxidase (EC 1.16.3.1).
- pcl. Site: TTGTAATCATTCTAA at -37 (score 5.4). Genes: pcl (SMU.635): Predicted membrane protein.
- mntC-mntB-mntA. Site: TTATATTACTTATAA at -26 (score 4.8). Genes: mntC (SMU.182): Manganese ABC transporter, ATP-binding protein; mntB (SMU.183): Manganese ABC transporter, permease protein; mntA (SMU.184): Manganese ABC transporter, substrate binding protein.
- feoA-feoB. Site: TTATAATGTTTCTCA at -118 (score 4.8). Genes: feoA (SMU.569): Ferrous iron transport protein A; feoB (SMU.570): Ferrous iron transport protein B.
